Organism: Xylella fastidiosa (strain 9a5c)

Member: tRNA (guanine-N(7)-)-methyltransferase, gene trmB (XF_0784), UniProt Q9PF94, EC 2.1.1.33
  guanosine(46) in tRNA + S-adenosyl-L-methionine = N(7)-methylguanosine(46) in tRNA + S-adenosyl-L-homocysteine [RHEA:42708]
  Evidence for the pathway: by sequence model

Pathway: N(7)-methylguanine-tRNA biosynthesis (trna modification) in Xylella fastidiosa (strain 9a5c).
